MNXR187275: reaction in the MetaNetX namespace

Reaction: firefly oxyluciferin (MNXM1371677) + CO2 (MNXM13) = firefly oxyluciferin-dioxetanone (MNXM818589)
Mass and charge balanced.
Compounds:
- firefly oxyluciferin (MNXM1371677; chebi:16792), C10H6N2O2S2, charge 0, SMILES O=C1CSC(C2=NC3=C(C=C(O)C=C3)S2)=N1
- CO2 (MNXM13; chebi:16526), CO2, charge 0, SMILES O=C=O
- firefly oxyluciferin-dioxetanone (MNXM818589; metacycM:CPD-20239), C11H6N2O4S2, charge 0, SMILES O=C1OOC12CSC(C1=NC3=CC=C(O)C=C3S1)=N2

The same reaction in each source database:
- ModelSEED rxn47114: firefly oxyluciferin-dioxetanone = CO2 + H+ + Oxidized Photinus luciferin
